Target: MAPK1
Organism: Homo sapiens
Identifier: P28482
Protein name: Mitogen-activated protein kinase 1

Regulation collected from pathway and interaction resources:
MAP2K1 (Dual specificity mitogen-activated protein kinase kinase 1) activates MAPK1 [BEL-Large-Corpus, CancerCellMap, Cui2007, HINT, HPRD, HPRD-phos, IntAct, KEGG, KEGG-MEDICUS, Lit-BM-17, Macrophage, NCI-PID, NetPath, PhosphoNetworks, PhosphoPoint, PhosphoSite, REACH, RLIMS-P, SIGNOR, SPIKE, SignaLink3, Sparser, Wang, dbPTM, iPTMnet, phosphoELM; PMID 11251083, 12644307, 8226933, 10757792, 11134045, 11266467, 11279118, 11352917, 11741894, 11823456, 12594221, 12697810, 12788955, 17255949, 21675959, 23241949, 27884160, 8157000, 16153436, 16497976, 17016520, 17389395, 18452278, 18578522, 18669648, 18691976, 18707149, 19415658, 19651622, 19901323, 20068231, 11971971, 1378617, 15592455, 15935618, 15972258, 16094384, 1712480, 17192257, 91184134, 9166761, 19058874, 21336309, 24623782, 17906627, 8670897, 10567369, 10746662, 10777511, 10995751, 10998418, 11118451, 11136732, 11319218, 11337027, 11704645, 11948414, 11986622, 12048245, 12082107, 12750173, 12876277, 12920017, 12925710, 12932319, 12952943, 1330321, 1381507, 14743221, 15212693, 15342917, 15466214, 15811950, 15851026, 16135787, 17272394, 17563371, 17569879, 18799465, 19541618, 19933846, 21506533, 29175850, 7559390, 7898932, 7992057, 8223433, 8248196, 8376945, 9032297, 9148935, 9447970, 9560161, 9694850, 9731057, 9765155, 11730323, 12270934, 16887817, 11242034, 21071413, 23331499, 15951569, 17081983, 18083107, 19053285, 19369195, 19494114, 19534553, 19690332]
MAP2K2 (Dual specificity mitogen-activated protein kinase kinase 2) activates MAPK1 [ACSN, BEL-Large-Corpus, Cui2007, ELM, HINT, HPRD, KEGG, KEGG-MEDICUS, Lit-BM-17, Macrophage, NCI-PID, NetPath, REACH, SIGNOR, SPIKE, SignaLink3, Sparser, Wang, dbPTM, iPTMnet; PMID 7565670, 8226933, 8388392, 23047924, 23519423, 11134045, 11823456, 12788955, 21675959, 17906627, 10746662, 11118451, 11136732, 11337027, 11549292, 11704645, 11948414, 11971971, 11986622, 12750173, 12920017, 12932319, 1381507, 15342917, 15466214, 15811950, 15851026, 17272394, 17569879, 18799465, 19219045, 19541618, 19933846, 7559390, 7898932, 8223433, 8376945, 9447970, 9694850, 9731057, 11730323, 18039929, 16293107, 18988627, 23331499, 15592455, 15951569, 16094384, 17081983, 17192257, 17389395, 18083107, 18669648, 18691976, 19053285, 19369195, 19494114, 19534553, 19690332]
MAPK1 (Mitogen-activated protein kinase 1) activates MAPK1 [HINT, HPRD, HPRD-phos, IntAct, NetPath, PhosphoSite, SIGNOR, dbPTM, iPTMnet; PMID 16627622, 21110948, 23519423, 23575685, 25603482, 25730857, 26267534, 26338362, 35063772, 1378617, 16153436, 16497976, 17016520, 1712480, 17389395, 18452278, 18578522, 18669648, 18691976, 18707149, 19415658, 19651622, 19901323, 20068231, 91184134, 9535927, 9604935, 9857190, 11971971, 15592455, 15935618, 15972258, 16094384, 9166761, 11780390, 11823456, 12388423, 12697810, 12792650, 14676207, 19060905]
RET (Proto-oncogene tyrosine-protein kinase receptor Ret) activates MAPK1 [BEL-Large-Corpus, HPRD, HPRD-phos, PhosphoPoint, PhosphoSite, SIGNOR, Wang, iPTMnet, phosphoELM; PMID 16153436, 16497976, 17016520, 17389395, 18452278, 18578522, 18669648, 18691976, 18707149, 19415658, 19651622, 19901323, 20068231, 11971971, 1378617, 15592455, 15935618, 15972258, 16094384, 91184134, 11522288, 11522789, 11826406, 12388769, 12571246, 16156666, 21109534, 21455180, 21842857, 28450419]
DUSP6 (Dual specificity protein phosphatase 6) inhibits (majority of sources) or activates MAPK1 [Cui2007, DEPOD, HINT, HPRD, IntAct, LMPID, NCI-PID, Reactome, SIGNOR, SignaLink3, Wang; PMID 8670865, 12840032, 18060821, 27880917, 9535927, 9596579, 15632084, 10811804, 16567630, 17046812, 11432864, 12110689, 14690430, 15509650, 17322878, 21493899, 22569333, 8626780, 8910287, 20638106, 23331499, 9922370]
DUSP1 (Dual specificity protein phosphatase 1) activates (majority of sources) or inhibits MAPK1 [CA1, Cui2007, DEPOD, ELM, HINT, HPRD, HPRD-phos, InnateDB, KEGG, LMPID, Lit-BM-17, NCI-PID, Reactome, SIGNOR, SPIKE, SignaLink3, Wang; PMID 8221888, 8626452, 7939666, 16286470, 9925641, 10617468, 11278799, 18519678, 8389479, 11953434, 7535768, 7761091, 9430728, 17145710, 21071413, 23331499, 9922370]
RPS6KA1 (Ribosomal protein S6 kinase alpha-1) activates MAPK1 [CancerCellMap, ELM, HINT, HPRD, InnateDB, IntAct, NetPath, PhosphoPoint, Wang; PMID 12832467, 23047924, 25730857, 10922375, 12594221, 23519423, 28740606, 29997244, 33961781, 34591642, 9915826, 12618428, 9430688, 32814053]
PPP2CA (Serine/threonine-protein phosphatase 2A catalytic subunit alpha isoform) inhibits MAPK1 [ACSN, Adhesome, DEPOD, HPRD, KEGG, SIGNOR; PMID 10995457, 16680151, 18039929, 18042541, 18588945, 10592173, 12624094, 12840032, 16456541, 2154696, 7780739, 20626350]
JUN (Transcription factor Jun) acts on MAPK1 [ACSN, CancerCellMap, DIP, HINT, KEGG, NetPath; PMID 11274345, 12738796, 17439715, 18039929, 20506250, 8545107, 14676207, 1922387, 10419510, 25609649, 29225075]
RPS6KA3 (Ribosomal protein S6 kinase alpha-3) acts on MAPK1 [BioGRID, HINT, HPRD, InnateDB, IntAct, Lit-BM-17, NetPath, PhosphoPoint; PMID 12016217, 12832467, 18156174, 32707033, 33961781, 34591642, 9915826, 21988832, 25241761, 23602568, 8939914]
ATF2 (Cyclic AMP-dependent transcription factor ATF-2) acts on MAPK1 [ACSN, BioGRID, HINT, InnateDB, SPIKE; PMID 11274345, 12738796, 17439715, 18039929, 20506250, 8545107, 7737129, 11865055, 15192015, 8995385]
MAP3K8 (Mitogen-activated protein kinase kinase kinase 8) activates MAPK1 [PhosphoPoint, PhosphoSite, Wang; PMID 11971971, 1378617, 15592455, 15935618, 15972258, 16094384, 16153436, 1712480, 91184134, 9166761]
MAPK14 (Mitogen-activated protein kinase 14) inhibits (majority of sources) or activates MAPK1 [ACSN, CancerCellMap, HPRD, InnateDB, IntAct, KEGG, Lit-BM-17, NetPath, SPIKE, Wang; PMID 11274345, 12738796, 15187187, 18039929, 12697810, 17255949, 22521293, 11157753, 21675959, 11238443]
DUSP9 (Dual specificity protein phosphatase 9) activates (majority of sources) or inhibits MAPK1 [Cui2007, DEPOD, HINT, HPRD, IntAct, KEGG, Reactome, SIGNOR, SignaLink3, Wang; PMID 11988087, 18296638, 9030581, 21908610, 27880917, 33961781, 9596579, 23331499, 9922370]
IQGAP1 (Ras GTPase-activating-like protein IQGAP1) activates MAPK1 [HPRD, InnateDB, KEGG, NCI-PID, Wang; PMID 1497021909368021, 15655247, 11319218, 1330321, 16135787, 17563371, 7992057, 8226933, 8248196]
MAP3K1 (Mitogen-activated protein kinase kinase kinase 1) activates MAPK1 [HINT, HPRD, InnateDB, Kinexus, SignaLink3, Wang; PMID 10969079, 14500727, 14581471, 24135036, 11971971, 15315965, 17052767, 12049732, 23331499]
RPS6KA2 (Ribosomal protein S6 kinase alpha-2) acts on MAPK1 [HINT, HPRD, HuRI, InnateDB, IntAct, NetPath, PhosphoPoint, SPIKE; PMID 12832467, 25852190, 32707033, 33961781, 34591642, 35271311, 8939914, 9915826, 32296183]
DUSP4 (Dual specificity protein phosphatase 4) activates (majority of sources) or inhibits MAPK1 [Cui2007, DEPOD, HINT, HPRD, HuRI, IntAct, Kinexus, Reactome, SIGNOR, SignaLink3, Wang; PMID 7535768, 8626452, 16038800, 27880917, 32296183, 15315965, 18988627, 23331499]
JAK2 (Tyrosine-protein kinase JAK2) acts on MAPK1 [HPRD, KEGG, PhosphoSite, iPTMnet, phosphoELM; PMID 11971971, 1378617, 15592455, 15935618, 15972258, 16094384, 16153436, 91184134]
KSR1 (Kinase suppressor of Ras 1) activates MAPK1 [HPRD, NCI-PID, Wang; PMID 9858547, 10567369, 1330321, 19219045, 19541618, 7992057, 8226933, 8248196]
MAPK3 (Mitogen-activated protein kinase 3) acts on MAPK1 [HINT, InnateDB, IntAct, Lit-BM-17, REACH, Reactome; PMID 32707033, 33961781, 12975377, 23397142, 16424009, 19058874, 23602568, 23637826]
PEA15 (Astrocytic phosphoprotein PEA-15) activates (majority of sources) or inhibits MAPK1 [HINT, HPRD, HuRI, InnateDB, IntAct, Lit-BM-17, SPIKE, SignaLink3, Wang; PMID 11702783, 17255949, 22213050, 23575685, 33961781, 32296183, 14506247, 23331499]
PPP2CB (Serine/threonine-protein phosphatase 2A catalytic subunit beta isoform) inhibits MAPK1 [ACSN, DEPOD, SIGNOR; PMID 10995457, 16680151, 18039929, 18042541, 18588945, 16456541, 2154696, 7780739]
PTPN7 (Tyrosine-protein phosphatase non-receptor type 7) inhibits MAPK1 [DEPOD, HINT, HPRD, HPRD-phos, InnateDB, IntAct, Lit-BM-17, NCI-PID, SIGNOR; PMID 10206983, 10702794, 16226275, 10415025, 12413699, 12592337, 19053285, 25241761]
PTPRR (Receptor-type tyrosine-protein phosphatase R) inhibits MAPK1 [HINT, HPRD, HuRI, IntAct, Lit-BM-17, NetPath, SIGNOR, SPIKE, Wang; PMID 10419510, 10601328, 16148006, 33961781, 9857190, 25241761, 26186194, 11493009]
RAF1 (RAF proto-oncogene serine/threonine-protein kinase) activates MAPK1 [HINT, HPRD, HPRD-phos, InnateDB, NCI-PID, PhosphoPoint, PhosphoSite, SPIKE, Wang, iPTMnet; PMID 15664191, 15849194, 16093354, 19058874, 11409918, 18319301, 19435802, 18039929]
MKNK1 (MAP kinase-interacting serine/threonine-protein kinase 1) acts on MAPK1 [ELM, HINT, HPRD, HuRI, IntAct, Lit-BM-17, PhosphoPoint; PMID 10655591, 23047924, 10922375, 32707033, 33961781, 9155017, 32296183]
BRAF (Serine/threonine-protein kinase B-raf) activates MAPK1 [HINT, HPRD, NCI-PID, SPIKE, Wang; PMID 18567582, 26285778, 14654779, 18319301, 19435802, 18039929]
MKNK2 (MAP kinase-interacting serine/threonine-protein kinase 2) acts on MAPK1 [HINT, HPRD, InnateDB, KEGG, Lit-BM-17, PhosphoPoint; PMID 10922375, 32707033, 33961781, 9155017, 11013076, 12897141]
SHOC2 (Leucine-rich repeat protein SHOC-2) acts on MAPK1 [ACSN; PMID 11023813, 11226259, 17496910, 19289794, 19541618, 19565474]
DUSP3 (Dual specificity protein phosphatase 3) activates (majority of sources) or inhibits MAPK1 [DEPOD, HINT, HPRD, KEGG, Reactome, SIGNOR, SignaLink3, Wang; PMID 10224087, 12840032, 12204117, 18988627, 23331499]
LCK (Tyrosine-protein kinase Lck) activates MAPK1 [DOMINO, HINT, HPRD, InnateDB, NetPath, SPIKE, Wang; PMID 8626561, 15967991, 8506364, 8618896, 7499846]
PRKCA (Protein kinase C alpha type) activates MAPK1 [KEGG, NCI-PID, SPIKE, Wang; PMID 11704645, 12598525, 8903320, 9160888, 19074803]
PRKCZ (Protein kinase C zeta type) activates MAPK1 [HPRD, KEGG, PhosphoPoint, TCRcuration, Wang; PMID 15721486, 11035106, 12900386, 12942541, 23109003]
ARRB1 (Beta-arrestin-1) activates MAPK1 [HPRD, SignaLink3; PMID 10347142, 9388255, 15364949, 23331499]
ARRB2 (Beta-arrestin-2) inhibits MAPK1 [BioGRID, HINT, HPRD, InnateDB, Lit-BM-17, Wang; PMID 15699045, 11226259, 17620599, 25241761]
DUSP5 (Dual specificity protein phosphatase 5) inhibits (majority of sources) or activates MAPK1 [DEPOD, HPRD, Lit-BM-17, Reactome, SIGNOR, SignaLink3, Wang; PMID 19741200, 15713638, 10224087, 23331499]
MAP3K2 (Mitogen-activated protein kinase kinase kinase 2) activates MAPK1 [CA1, Cui2007, Kinexus, Wang; PMID 8226933, 11971971, 15315965, 17052767]
MAPK13 (Mitogen-activated protein kinase 13) activates MAPK1 [ACSN, Wang; PMID 11274345, 12738796, 15187187, 18039929]
MYC (Myc proto-oncogene protein) inhibits MAPK1 [BioGRID, HINT, InnateDB, KEGG, SPIKE; PMID 7957875, 15210690, 9207092, 17093053]
PTPN5 (Tyrosine-protein phosphatase non-receptor type 5) inhibits MAPK1 [CA1, Cui2007, HINT, HPRD, NetPath, SPIKE, Wang; PMID 9857190, 27880917, 28330616, 33961781]
PXN (Paxillin) activates MAPK1 [Adhesome, HPRD; PMID 10753946, 11784715, 14636584, 15494312]
ARF6 (ADP-ribosylation factor 6) activates MAPK1 [NCI-PID, Wang; PMID 15210957, 16452216, 17363898]
DUSP16 (Dual specificity protein phosphatase 16) inhibits MAPK1 [HINT, HPRD, InnateDB, Reactome, Wang; PMID 11359773, 11489891, 12794087]
DUSP2 (Dual specificity protein phosphatase 2) activates (majority of sources) or inhibits MAPK1 [Cui2007, DEPOD, HPRD, KEGG, Reactome, SIGNOR, SignaLink3, Wang; PMID 8626452, 16288922, 23331499]
NOD2 (Nucleotide-binding oligomerization domain-containing protein 2) activates MAPK1 [Macrophage; PMID 14560001, 15692050, 15692051]
PLD2 (Phospholipase D2) activates MAPK1 [NCI-PID, Wang; PMID 12824293, 12890486, 16049136]
RHOA (Transforming protein RhoA) activates MAPK1 [NCI-PID, Wang; PMID 10617617, 12810709, 9854026]
RPS6KA4 (Ribosomal protein S6 kinase alpha-4) acts on MAPK1 [HINT, HPRD, PhosphoPoint; PMID 10922375, 11035004, 9687510]
STAT1 (Signal transducer and activator of transcription 1-alpha/beta) activates MAPK1 [InnateDB, NCI-PID, Wang; PMID 7569900, 10995751, 12048245]
VAV1 (Proto-oncogene vav) activates MAPK1 [Adhesome, HPRD, InnateDB, NetPath, SPIKE, SignaLink3, Wang; PMID 8900182, 9013873, 23331499]
DUSP7 (Dual specificity protein phosphatase 7) inhibits MAPK1 [DEPOD, HINT, HPRD, Reactome, SIGNOR, Wang; PMID 9788880, 33961781]
F11R (Junctional adhesion molecule A) activates MAPK1 [NCI-PID, Wang; PMID 12750158, 9490736]
FGF2 (Fibroblast growth factor 2) activates MAPK1 [NCI-PID, Wang; PMID 12750158, 9490736]
FRS2 (Fibroblast growth factor receptor substrate 2) activates MAPK1 [HINT, HPRD, HuRI, Wang; PMID 12974390, 12419216]
HGF (Hepatocyte growth factor) inhibits MAPK1 [BEL-Large-Corpus, Wang; PMID 16397249, 17667909]
IER3 (Radiation-inducible immediate-early gene IEX-1) activates MAPK1 [BioGRID, HINT, HPRD, InnateDB, SPIKE, Wang; PMID 12356731, 16456541]
LAMTOR3 (Ragulator complex protein LAMTOR3) activates MAPK1 [CA1, Cui2007, HPRD, InnateDB, KEGG, Wang; PMID 9733512, 11266467]
MAP2K7 (Dual specificity mitogen-activated protein kinase kinase 7) activates MAPK1 [HINT, KEGG-MEDICUS; PMID 15192046, 7499408]
MAP4K1 (Mitogen-activated protein kinase kinase kinase kinase 1) activates MAPK1 [CA1, Cui2007, Wang; PMID 1381507, 8226933]
PAK1 (Serine/threonine-protein kinase PAK 1) activates or inhibits MAPK1 [Adhesome, HPRD, Wang; PMID 11604394, 15542607]
PPP1CA (Serine/threonine-protein phosphatase PP1-alpha catalytic subunit) inhibits MAPK1 [HPRD, SIGNOR; PMID 12624094, 12840032]
PRKCB (Protein kinase C beta type) activates MAPK1 [NCI-PID, Wang; PMID 10327068, 8903320]
PTPRJ (Receptor-type tyrosine-protein phosphatase eta) inhibits MAPK1 [DEPOD, Lit-BM-17, SIGNOR, SPIKE; PMID 19494114, 12771128]
RPS6KA5 (Ribosomal protein S6 kinase alpha-5) activates MAPK1 [ELM, Wang; PMID 15568999, 23047924]
RPS6KB1 (Ribosomal protein S6 kinase beta-1) acts on MAPK1 [HPRD, PhosphoPoint; PMID 11279232, 12054624]
SHC1 (SHC-transforming protein 1) activates MAPK1 [Adhesome, DIP, HPRD, IntAct, Wang; PMID 10996427, 23584453]
SNCA (Alpha-synuclein) activates MAPK1 [HINT, HPRD, InnateDB, NetPath, Wang; PMID 11279280, 12121974]
SOS1 (Son of sevenless homolog 1) activates MAPK1 [Adhesome, HPRD, Wang; PMID 8626428, 8816480]
TNFSF10 (Tumor necrosis factor ligand superfamily member 10) activates MAPK1 [NCI-PID, Wang; PMID 11278665, 12668516]
AKT1 (RAC-alpha serine/threonine-protein kinase) activates MAPK1 [SIGNOR; PMID 20693286]
ARAF (Serine/threonine-protein kinase A-Raf) activates MAPK1 [SPIKE; PMID 18039929]
CAPN1 (Calpain-1 catalytic subunit) activates MAPK1 [Adhesome; PMID 14993287]
CD19 (B-lymphocyte antigen CD19) activates MAPK1 [HPRD, Wang; PMID 10706702]
CDC25A (M-phase inducer phosphatase 1) acts on MAPK1 [DEPOD; PMID 15672448]
DAPK1 (Death-associated protein kinase 1) inhibits MAPK1 [HPRD, InnateDB, KEGG, LMPID, Lit-BM-17, PhosphoPoint, SIGNOR, SPIKE; PMID 15616583]
DUSP22 (Dual specificity protein phosphatase 22) acts on MAPK1 [DEPOD; PMID 11733513]
DUSP29 (Dual specificity phosphatase 29) acts on MAPK1 [DEPOD; PMID 21199871]
DYRK1B (Dual specificity tyrosine-phosphorylation-regulated kinase 1B) activates MAPK1 [HPRD, InnateDB, PhosphoNetworks, PhosphoPoint, Wang; PMID 10910078]
EGF (Pro-epidermal growth factor) activates MAPK1 [BEL-Large-Corpus, Wang; PMID 17081983]
EGFR (Epidermal growth factor receptor) activates MAPK1 [CancerCellMap, HPRD, KEGG-MEDICUS, NetPath, SPIKE, Wang; PMID 12556561]
FGF19 (Fibroblast growth factor 19) activates MAPK1 [Sparser, Wang; PMID 28508871]
FRS3 (Fibroblast growth factor receptor substrate 3) inhibits MAPK1 [HPRD, NetPath, Wang; PMID 15485655]
GMFB (Glia maturation factor beta) inhibits MAPK1 [HPRD, Wang; PMID 8639570]
GRB2 (Growth factor receptor-bound protein 2) activates MAPK1 [Adhesome, HPRD, Wang; PMID 8994038]
HRAS (GTPase HRas) activates MAPK1 [BEL-Large-Corpus, KEGG; PMID 17922028]
IL2 (Interleukin-2) activates MAPK1 [NCI-PID, Wang; PMID 15843522]
IRS1 (Insulin receptor substrate 1) activates MAPK1 [Adhesome, HPRD, Wang; PMID 16131083]
MAP3K14 (Mitogen-activated protein kinase kinase kinase 14) activates MAPK1 [NCI-PID, Wang; PMID 16691505]
MAPK8 (Mitogen-activated protein kinase 8) activates MAPK1 [Adhesome, HPRD, Wang; PMID 15778365]
MAPKAPK5 (MAP kinase-activated protein kinase 5) activates MAPK1 [HPRD, PhosphoPoint, Wang; PMID 9628874]
MARCKS (Myristoylated alanine-rich C-kinase substrate) activates MAPK1 [Adhesome; PMID 9867858]
MTNR1A (Melatonin receptor type 1A) activates MAPK1 [SPIKE; PMID 18930812]
PBK (Lymphokine-activated killer T-cell-originated protein kinase) activates MAPK1 [SIGNOR; PMID 17631144]
PLAT (Tissue-type plasminogen activator) activates MAPK1 [HPRD, Wang; PMID 15861134]
PPP2R5C (Serine/threonine-protein phosphatase 2A 56 kDa regulatory subunit gamma isoform) inhibits MAPK1 [SIGNOR, SPIKE; PMID 16456541]
PRKACA (cAMP-dependent protein kinase catalytic subunit alpha) activates MAPK1 [Adhesome, KEGG; PMID 10592173]
PRKCD (Protein kinase C delta type) activates (majority of sources) or inhibits MAPK1 [HPRD, KEGG, PhosphoPoint, Wang; PMID 12759139]
PRKCE (Protein kinase C epsilon type) inhibits MAPK1 [HPRD, InnateDB, PhosphoPoint, Wang; PMID 11350735]
PRKCH (Protein kinase C eta type) activates (majority of sources) or inhibits MAPK1 [SIGNOR, Wang; PMID 28939105]
PRKCH (PRKCH upstream open reading frame 2) activates (majority of sources) or inhibits MAPK1 [SIGNOR, Wang; PMID 28939105]
PRKCQ (Protein kinase C theta type) activates MAPK1 [NCI-PID, Wang; PMID 16210616]
PTPRB (Receptor-type tyrosine-protein phosphatase beta) inhibits MAPK1 [SIGNOR; PMID 21454675]
PTPRE (Receptor-type tyrosine-protein phosphatase epsilon) inhibits MAPK1 [DEPOD, HPRD, SIGNOR; PMID 12754301]
RAC1 (Ras-related C3 botulinum toxin substrate 1) activates MAPK1 [BEL-Large-Corpus, Cui2007, Wang; PMID 17088251]
RAP1A (Ras-related protein Rap-1A) activates MAPK1 [NCI-PID, Wang; PMID 16820412]
RIPK2 (Receptor-interacting serine/threonine-protein kinase 2) activates MAPK1 [SIGNOR; PMID 10559258]
ROCK1 (Rho-associated protein kinase 1) inhibits MAPK1 [Adhesome; PMID 10592173]
SGK1 (Serine/threonine-protein kinase Sgk1) activates (majority of sources) or inhibits MAPK1 [HPRD, PhosphoSite, REACH, SIGNOR, Wang, dbPTM, iPTMnet; PMID 19447520]
SORBS3 (Vinexin) activates MAPK1 [Adhesome, HPRD, SIGNOR; PMID 15184391]
SRC (Proto-oncogene tyrosine-protein kinase Src) activates MAPK1 [BEL-Large-Corpus, Wang; PMID 17088251]
STK33 (Serine/threonine-protein kinase 33) activates MAPK1 [SIGNOR; PMID 30760631]
TGFB1 (Transforming growth factor beta-1 proprotein) activates MAPK1 [NCI-PID, Wang; PMID 17540773]
TNF (Tumor necrosis factor) activates MAPK1 [BEL-Large-Corpus, Wang; PMID 10903772]
TUB (Tubby protein homolog) activates MAPK1 [SPIKE; PMID 19114066]
Signalling regulators without a cited paper, each activates MAPK1: ACVR1B, ADCYAP1, ANGPT1, BDNF, BMP2, BMP5, BSG, BTK, CAMK2D, CAMP, CCK, CCL15, CCL18, CCN2, CD28, CD40, CD58, CDC42, CISH, CRH, CRIPTO, CSF2, CSNK1D, CXCL12, DENND2B, EDN1, ELANE, FADD, FGF10, FGF11, FGF12, FGF13, FGF14, FGF16, FGF17, FGF18, FGF20, FGF21, FGF22, FGF23, FGF7, FGF8, FGF9, FGFR2, FGFR3, FGFR4, FGR, FN1, GAL, GDF5, GHRL, GNAO1, GNAZ, HIPK1, IGF1, IGFBP5, IL10, IL13, IL18, IL1A, IL1B, INS, ITGAV, ITGB3, LBP, LEP, LIF, LTF, MAP2K5, MAP3K5, MATK, MRAS, MST1, NGF, NPY, NRG1, NRG2, NRG3, NTF3, NTRK1, NUDT6, OSM, P2RX7, PGR, PHB1, PLAU, PNPLA2, PPIB, PRLH, PROC, PTH, PTPN11, RAP1B, RAPGEF5, RIPK3, S1PR1, S1PR2, S1PR3, S1PR4, SCGB1A1, SCYL2, SDC1, SDC2, SFTPA1, SHC2, SHC3, SRPK2, STK16, SUCLA2, TBK1, TGFB2, THPO, TNFSF4, VEGFA, VIP, VWA1, VWF, YES1 [Wang]; AKT3, MAP3K7, NR2C2, NRAS, RAB8A, SAR1A [KEGG]; DCLK1, WNK1 [PhosphoNetworks, Wang]; GNAI1 [KEGG, KEGG-MEDICUS, Wang]; GNAI2, GNAI3 [KEGG-MEDICUS, Wang]; GNGT1, IGF1R, PTK2 [Cui2007, Wang]; MAP2K3 [KEGG-MEDICUS, PhosphoNetworks, Wang]; MAP2K4, MAP2K6 [KEGG-MEDICUS]; PTP4A3 [NCI-PID, Wang]
Signalling regulators without a cited paper, each inhibits MAPK1: AMBP, HRC, PSMG1, PTPN6 [KEGG]; CRP, DUSP14, ENG, MET, PIK3CA, PIK3R1, PPP2R5D, PRKACB, PRKACG, PRKAR1A, PRKAR1B, PRKAR2A, PRKAR2B, PRL, PTGS2, RANBP10, RANBP9, TRADD, ZBTB16 [Wang]; DUSP10 [KEGG, Reactome, Wang]; DUSP8 [Reactome, Wang]
Signalling regulators without a cited paper, each acts on MAPK1: CSNK2A1 [PhosphoSite, iPTMnet]
MYC (Myc proto-oncogene protein) induces transcription of MAPK1 [ENCODE-proximal, ExTRI, TRRUST, DoRothEA confidence D; PMID 16596619, 20144848, 21933022, 22789855, 23617883, 8013639]
MEF2C (Myocyte-specific enhancer factor 2C) induces transcription of MAPK1 [ExTRI, KEGG; PMID 17210568, 9069290, 9988769]
AR (Androgen receptor) induces transcription of MAPK1 [ExTRI, HTRIdb; PMID 14619959, 20610535]
SPI1 (Transcription factor PU.1) represses transcription of MAPK1 [ENCODE-proximal, ExTRI, TRRUST, DoRothEA confidence D; PMID 10727414, 22075620]
E2F1 (Transcription factor E2F1) induces transcription of MAPK1 [PAZAR, TFactS, DoRothEA confidence A; PMID 18396012]
EGR1 (Early growth response protein 1) regulates transcription of MAPK1 [ENCODE-proximal, JASPAR, KEGG, PAZAR, DoRothEA confidence C; PMID 20690147]
FOXP3 (Forkhead box protein P3) regulates transcription of MAPK1 [HTRIdb; PMID 20554955]
PPARG (Peroxisome proliferator-activated receptor gamma) induces transcription of MAPK1 [ExTRI, NTNU.Curated; PMID 16338464]
SOX9 (Transcription factor SOX-9) induces transcription of MAPK1 [NTNU.Curated; PMID 11514554]
TWIST1 (Twist-related protein 1) induces transcription of MAPK1 [TRRUST, DoRothEA confidence D; PMID 23222305]
Transcription factors without a cited paper, each regulates transcription of MAPK1: ELK1 [KEGG, RegNetwork, TRED, DoRothEA confidence D]; FOS [KEGG, PAZAR, DoRothEA confidence D]; JUN [ENCODE-proximal, KEGG]; JUNB [KEGG, ReMap, DoRothEA confidence D]; RARG [JASPAR, RegNetwork, TRED, DoRothEA confidence C]
hsa-miR-181a-5p targets the mRNA of MAPK1 [miRTarBase; PMID 23911747, 27517749]
hsa-miR-335 targets the mRNA of MAPK1 [miRTarBase, ncRDeathDB; PMID 22382496, 23888996]
hsa-miR-378a-3p targets the mRNA of MAPK1 [miRTarBase; PMID 23625957, 24139413]
hsa-miR-1250-5p targets the mRNA of MAPK1 [miRTarBase; PMID 34044822]
hsa-miR-144* targets the mRNA of MAPK1 [ncRDeathDB; PMID 25060662]
hsa-miR-144-3p targets the mRNA of MAPK1 [ncRDeathDB; PMID 25060662]
hsa-miR-194-5p targets the mRNA of MAPK1 [miRTarBase; PMID 33987352]
hsa-miR-197 targets the mRNA of MAPK1 [miRTarBase; PMID 26151540]
hsa-miR-199a* targets the mRNA of MAPK1 [miR2Disease, miRTarBase; PMID 18456660]
hsa-miR-212-3p targets the mRNA of MAPK1 [miRTarBase; PMID 32767729]
hsa-miR-214 targets the mRNA of MAPK1 [miRTarBase; PMID 22929890]
hsa-miR-221 targets the mRNA of MAPK1 [ncRDeathDB; PMID 20624000]
hsa-miR-221* targets the mRNA of MAPK1 [ncRDeathDB; PMID 20624000]
hsa-miR-222-3p targets the mRNA of MAPK1 [ncRDeathDB; PMID 20624000]
hsa-miR-222-5p targets the mRNA of MAPK1 [ncRDeathDB; PMID 20624000]
hsa-miR-28-5p targets the mRNA of MAPK1 [miRTarBase; PMID 20445018]
hsa-miR-335* targets the mRNA of MAPK1 [ncRDeathDB; PMID 23888996]
hsa-miR-342-3p targets the mRNA of MAPK1 [miRTarBase; PMID 32248545]
hsa-miR-362-3p targets the mRNA of MAPK1 [miRTarBase; PMID 33459949]
hsa-miR-377-3p targets the mRNA of MAPK1 [miRTarBase; PMID 34668101]
hsa-miR-483-5p targets the mRNA of MAPK1 [miRTarBase; PMID 33915734]
hsa-miR-490 targets the mRNA of MAPK1 [miRTarBase; PMID 32494004]
hsa-miR-543 targets the mRNA of MAPK1 [miRTarBase; PMID 34257616]
hsa-miR-550;hsa-miR-550*;hsa-miR-550a* targets the mRNA of MAPK1 [miRTarBase; PMID 27462780]
hsa-miR-633 targets the mRNA of MAPK1 [miRTarBase; PMID 36260266]
hsa-miR-92a-1-5p targets the mRNA of MAPK1 [miRTarBase; PMID 37131239]
Small molecules without a cited paper, each acts on MAPK1: 176870, 216239, 31703, 36462, 4212 [CancerDrugsDB]
CARLo-5 acts on MAPK1 [ncRDeathDB; PMID 25674211]
Phosphorylation at Ser29 by SGK1 [HPRD, PhosphoSite, REACH, SIGNOR, dbPTM; PMID 19447520]; RAF1 [HPRD, KEA, PhosphoSite; PMID 15664191]
Phosphorylation at Ser41 by MAPK1 [HPRD, KEA; PMID 1378617]
Dephosphorylation at Thr185 by PPP2CA [SIGNOR; PMID 12840032, 16456541, 7780739]; DUSP1 [HPRD, SIGNOR; PMID 8221888, 7535768]; PPP2CB [SIGNOR; PMID 7780739]; PTPRE [SIGNOR; PMID 12754301]; DUSP4 [SIGNOR; PMID 7535768]
Phosphorylation at Thr185 by MAP2K1 [BEL-Large-Corpus, HPRD, KEA, NCI-PID, PhosphoNetworks, PhosphoSite, REACH, SIGNOR, Sparser, dbPTM, phosphoELM; PMID 11971971, 1378617, 15935618, 1712480, 17192257, 91184134, 9166761, 10567369, 10746662, 10777511, 10995751, 10998418, 11118451, 11136732, 11319218, 11337027, 11704645, 11948414, 11986622, 12048245, 12082107, 12750173, 12876277, 12920017, 12925710, 12932319, 12952943, 1330321, 1381507, 14743221, 15212693, 15342917, 15466214, 15811950, 15851026, 16135787, 17272394, 17563371, 17569879, 18799465, 19219045, 19541618, 19933846, 21506533, 29175850, 7559390, 7898932, 7992057, 8223433, 8226933, 8248196, 8376945, 9032297, 9148935, 9447970, 9560161, 9694850, 9731057, 9765155, 17081983, 17389395, 18669648, 18691976, 19369195, 19690332]; MAP2K2 [BEL-Large-Corpus, HPRD, KEA, NCI-PID, PhosphoNetworks, PhosphoSite, REACH, SIGNOR, Sparser, dbPTM, phosphoELM; PMID 11971971, 1378617, 15935618, 1712480, 17192257, 91184134, 9166761, 10567369, 10746662, 10777511, 10995751, 10998418, 11118451, 11136732, 11319218, 11337027, 11704645, 11948414, 11986622, 12048245, 12082107, 12750173, 12876277, 12920017, 12925710, 12932319, 12952943, 1330321, 1381507, 14743221, 15212693, 15342917, 15466214, 15811950, 15851026, 16135787, 17272394, 17563371, 17569879, 18799465, 19219045, 19541618, 19933846, 21506533, 29175850, 7559390, 7898932, 7992057, 8223433, 8226933, 8248196, 8376945, 9032297, 9148935, 9447970, 9560161, 9694850, 9731057, 9765155, 17081983, 17389395, 18669648, 18691976, 19369195, 19690332]; MAPK1 [HPRD, KEA, PhosphoSite, Reactome, SIGNOR, phosphoELM; PMID 1378617, 1712480, 17389395, 18669648, 18691976, 19415658, 19651622, 19901323, 20068231, 91184134, 11971971, 15935618, 9166761]; MAP3K8 [KEA; PMID 11971971, 1378617, 15935618, 1712480, 91184134, 9166761]; DUSP1 [NCI-PID, Reactome, SIGNOR; PMID 7535768, 7761091, 7939666, 8221888, 9430728]; PPP2CA [SIGNOR; PMID 12840032, 16456541, 7780739]; PPP2CB [SIGNOR; PMID 7780739]; PTPRE [SIGNOR; PMID 12754301]; DUSP4 [Reactome, SIGNOR; PMID 7535768]
Dephosphorylation at Tyr187 by DUSP1 [HPRD, SIGNOR; PMID 8221888, 8389479, 7535768]; PTPN7 [DEPOD, HPRD, SIGNOR; PMID 10206983, 10702794, 16226275]; PTPRJ [SIGNOR; PMID 19494114]; PTPRR [SIGNOR; PMID 11493009]; PTPRE [SIGNOR; PMID 12754301]; DUSP3 [DEPOD, SIGNOR; PMID 10224087]; DUSP4 [SIGNOR; PMID 7535768]
Phosphorylation at Tyr187 by MAP2K1 [HPRD, KEA, NCI-PID, PhosphoNetworks, PhosphoSite, REACH, RLIMS-P, SIGNOR, Sparser, dbPTM, phosphoELM; PMID 16153436, 16497976, 17016520, 17389395, 18452278, 18578522, 18669648, 18691976, 18707149, 19415658, 19651622, 19901323, 20068231, 11971971, 1378617, 15592455, 15935618, 15972258, 16094384, 17192257, 91184134, 10567369, 10746662, 10777511, 10995751, 10998418, 11118451, 11136732, 11319218, 11337027, 11704645, 11948414, 11986622, 12048245, 12082107, 12750173, 12876277, 12920017, 12925710, 12932319, 12952943, 1330321, 1381507, 14743221, 15342917, 15466214, 15811950, 15851026, 16135787, 17272394, 17563371, 17569879, 18799465, 19541618, 19933846, 21506533, 29175850, 7559390, 7898932, 7992057, 8223433, 8226933, 8248196, 8376945, 9032297, 9148935, 9447970, 9560161, 9694850, 9731057, 9765155, 15951569, 17081983, 18083107, 19053285, 19369195, 19494114, 19534553, 19690332]; MAP2K2 [NCI-PID, REACH, SIGNOR, Sparser, dbPTM; PMID 10746662, 11118451, 11136732, 11337027, 11704645, 11948414, 11971971, 11986622, 12750173, 12920017, 12932319, 1381507, 15342917, 15466214, 15811950, 15851026, 17272394, 17569879, 18799465, 19219045, 19541618, 19933846, 7559390, 7898932, 8223433, 8376945, 9447970, 9694850, 9731057, 15592455, 15951569, 16094384, 17081983, 17192257, 17389395, 18083107, 18669648, 18691976, 19053285, 19369195, 19494114, 19534553, 19690332]; MAPK1 [HPRD, KEA, PhosphoSite, RLIMS-P, Reactome, SIGNOR, phosphoELM; PMID 16153436, 16497976, 17016520, 17389395, 18452278, 18578522, 18669648, 18691976, 18707149, 19415658, 19651622, 19901323, 20068231, 11971971, 1378617, 15592455, 15935618, 15972258, 16094384, 91184134, 1712480, 27083547]; RET [BEL-Large-Corpus, HPRD, KEA, PhosphoSite, SIGNOR, phosphoELM; PMID 16153436, 16497976, 17016520, 17389395, 18452278, 18578522, 18669648, 18691976, 18707149, 19415658, 19651622, 19901323, 20068231, 11971971, 1378617, 15592455, 15935618, 15972258, 16094384, 91184134]; JAK2 [HPRD, KEA, PhosphoSite, phosphoELM; PMID 11971971, 1378617, 15592455, 15935618, 15972258, 16094384, 16153436, 91184134]; MAP3K8 [KEA; PMID 11971971, 1378617, 15592455, 15935618, 15972258, 16094384, 16153436, 91184134]; DUSP1 [NCI-PID, Reactome, SIGNOR; PMID 7535768, 7761091, 7939666, 8221888, 9430728]; PTPN7 [NCI-PID, SIGNOR; PMID 10206983, 10702794, 16226275]; PTPRJ [SIGNOR; PMID 19494114]; PTPRR [SIGNOR; PMID 11493009]; PTPRE [SIGNOR; PMID 12754301]; DUSP3 [Reactome, SIGNOR; PMID 10224087]; DUSP4 [Reactome, SIGNOR; PMID 7535768]
Dephosphorylation at Tyr205 by PTPRJ [SIGNOR; PMID 19494114]
Phosphorylation at Tyr205 by PTPRJ [SIGNOR; PMID 19494114]
Phosphorylation at Ser246 by MAPK1 [PhosphoSite]; CSNK2A1 [PhosphoSite]
Phosphorylation at Ser248 by CSNK2A1 [PhosphoSite]
Binding partners, no direction known: ATRIP [KEGG]; CCND1 [KEGG]; CDK1 [KEGG]; CDK4 [KEGG]; CDKN1A [KEGG]; CNKSR1 [CA1, Cui2007, Wang; PMID 10891492]; FHL2 [Adhesome, InnateDB, Lit-BM-17; PMID 14729955]; GIT1 [Adhesome, Wang; PMID 15923189]; IGF1 [KEGG]; IGFALS [KEGG]; IGFBP3 [KEGG]; INSR [Adhesome, InnateDB; PMID 11409918]; ITGB1 [Adhesome, Wang; PMID 11857080]; ITGB6 [Adhesome, InnateDB, Wang; PMID 11857080]; JAG1 [KEGG]; KITLG [KEGG]; LZTS2 [HuRI, IntAct; PMID 32296183]; MT-CO2 [KEGG]; MTPN [SPIKE; PMID 20936779]; PLA2G4B [KEGG]; PTGS2 [KEGG]; PTPDC1 [HINT, HuRI, IntAct; PMID 33961781, 32296183]; RASD1 [KEGG]; SLC12A9 [KEGG]; SOCS1 [KEGG]; SQSTM1 [HINT, InnateDB; PMID 16517408, 18296712]; STAT6 [NetPath, SPIKE; PMID 17433443]; ZNF225 [KEGG]

Intercellular roles and location: extracellular, intracellular, receptor
SIGNOR pathways: Glucocorticoid receptor Signaling; Nucleotide Biosynthesis
NetPath pathways: Advanced glycation end-products (AGE/RAGE); Alpha6 Beta4 Integrin; Androgen receptor (AR); B cell receptor (BCR); Brain-derived neurotrophic factor (BDNF); Corticotropin-releasing hormone (CRH); Epidermal growth factor receptor (EGFR); Fibroblast growth factor-1 (FGF1); Follicle-stimulating hormone (FSH); Gastrin; Ghrelin; Inhibitor of differentiation (ID); Interleukin-1 (IL-1); Interleukin-11 (IL-11); Interleukin-2 (IL-2); Interleukin-3 (IL-3); Interleukin-4 (IL-4); Interleukin-5 (IL-5); Interleukin-6 (IL-6); Interleukin-7 (IL-7); Interleukin-9 (IL-9); Kit Receptor; Leptin; Notch; Oncostatin-M (OSM); Prolactin; Receptor activator of nuclear factor kappa-B ligand (RANKL); T Cell Receptor (TCR); TNF-related weak inducer of apoptosis (TWEAK); Thymic stromal lymphopoietin (TSLP); Thyroid-stimulating hormone (TSH); Transforming growth factor beta (TGF-beta) receptor; Tumor necrosis factor (TNF) alpha; Wnt
SignaLink pathways: Nuclear hormone receptor; Receptor tyrosine kinase; T-cell receptor; TGF; Toll-like receptor